Organism: Chromobacterium violaceum (strain ATCC 12472 / DSM 30191 / JCM 1249 / CCUG 213 / NBRC 12614 / NCIMB 9131 / NCTC 9757 / MK)

Sub-pathway: (R)-mevalonate from acetyl-CoA
Step 1 of 3: Acetyl-CoA acetyltransferase, gene phaA (CV_2790), UniProt Q9ZHI1, EC 2.3.1.9
  2 acetyl-CoA = acetoacetyl-CoA + CoA [RHEA:21036]
  Location: Cytoplasm

Pathway: (R)-mevalonate biosynthesis (metabolic intermediate biosynthesis) in Chromobacterium violaceum (strain ATCC 12472 / DSM 30191 / JCM 1249 / CCUG 213 / NBRC 12614 / NCIMB 9131 / NCTC 9757 / MK).
